patchoulol biosynthesis

Organisms with evidence: Pogostemon cablin
Source: PlantCyc 17.0

Identifier: PWY-6258
Pathway class: Sesquiterpenoid Biosynthesis
Linked pathways: (2E,6E)-farnesyl pyrophosphate -> trans, trans-farnesyl pyrophosphate biosynthesis
Expected taxonomic range: Viridiplantae
References: PMID 16970904

Summary:
The essential oil patchouli is obtained from the Pogostemon cablin plant. Which accumulates large amounts of it that can be extracted by steam distillation [PMID 16970904]. The pleasant fragrances in this oil makes it an important ingredient in commercial production of cosmetic products. The oil composition is complex and the main consitiuents are sesquiterpenoids. patchoulol and patcholene biosynthesis are depicted in the above pathway [PMID 16970904].

Steps:
1. (2E,6E)-farnesyl pyrophosphate => seychellene + pyrophosphate (EC 4.2.3; RXN-13522)
   no enzyme is linked to this step in the database
2. (2E,6E)-farnesyl pyrophosphate => pyrophosphate + α-patchoulene (EC 4.2.3; RXN-10603)
   no enzyme is linked to this step in the database
3. (2E,6E)-farnesyl pyrophosphate => pyrophosphate + γ-patchoulene (EC 4.2.3; RXN-10602)
   no enzyme is linked to this step in the database
4. (2E,6E)-farnesyl pyrophosphate => pyrophosphate + β-patchoulene (EC 4.2.3; RXN-10601)
   no enzyme is linked to this step in the database
5. (2E,6E)-farnesyl pyrophosphate + H2O => pyrophosphate + (-)-patchoulol (EC 4.2.3.70; RXN-10600)
   enzyme: patchoulol synthase [Pogostemon cablin], encoded by PatTps177; evidence: PMID 16970904. Note: A cDNA clone was isolated from pogostemon. The cDNA was recombinantly expressed in E.coli and the expressed protein was purified by affinity chromatography and characterized. The protein was shown to catalyze the conversion of FPP into patchoulol.

Genes (1): PatTps177
